spore coat protein H
KEGG ortholog K06330
Symbol: cotH

[Functional classification]
KEGG Orthology (KO) > Not Included in Pathway or Brite > Unclassified: signaling and cellular processes > Cell growth

[Genes in model organisms]
Bacillus subtilis subsp. subtilis 168: cotH

[References]
Naclerio G et al. Bacillus subtilis spore coat assembly requires cotH gene expression. J Bacteriol 178:4375-80 (1996) PMID:8755863
